PCDH15 (Homo sapiens): relations recorded in Comparative Toxicogenomics Database

PCDH15 is affected by Arsenic [PMID 25304211]; N(alpha)-methyl-L-tryptophan [PMID 31054353]; aflatoxin B1 [PMID 27153756, 30157460]; amosite asbestos [PMID 29626692]; benzo[a]pyrene [PMID 27901495]; benzo[e]pyrene [PMID 30157460]; bisphenol A [PMID 31601247]; bisphenol F [PMID 31601247]; coumarin [PMID 35688186]; crocidolite asbestos [PMID 29626692]; fulvestrant [PMID 31601247]; hydralazine [PMID 17183730]; malathion [PMID 37047231]; methapyrilene [PMID 30157460]; permethrin [PMID 37047231]; sodium arsenite [PMID 29301061]; triclosan [PMID 30510588]; valproic acid [PMID 17183730].